zbtb16b (ZFIN:ZDB-GENE-100923-1)
GO-CAM causal activity model. Organism: Danio rerio.

Annotated activities:
- zbtb16b acts causally upstream of or within positive regulation of type I interferon production [PMID 26719025]
Other statements:
- zbtb16b (located in nucleus) [PMID 26719025]